Ganglioside-GP1c (cpd36446) in ModelSEED biochemistry

formula C100H159N7O63R, charge -5; SMILES *C(=O)N[C@@H](CO[C@@H]1O[C@H](CO)[C@@H](O[C@@H]2O[C@H](CO)[C@H](O[C@@H]3O[C@H](CO)[C@H](O)[C@H](O[C@@H]4O[C@H](CO)[C@H](O)[C@H](O[C@]5(C(=O)[O-])C[C@H](O)[C@@H](NC(C)=O)[C@H]([C@H](O)[C@@H](CO)O[C@]6(C(=O)[O-])C[C@H](O)[C@@H](NC(C)=O)[C@H]([C@H](O)[C@H](O)CO)O6)O5)[C@H]4O)[C@H]3NC(C)=O)[C@H](O[C@]3(C(=O)[O-])C[C@H](O)[C@@H](NC(C)=O)[C@H]([C@H](O)[C@@H](CO)O[C@]4(C(=O)[O-])C[C@H](O)[C@@H](NC(C)=O)[C@H]([C@H](O)[C@@H](CO)O[C@]5(C(=O)[O-])C[C@H](O)[C@@H](NC(C)=O)[C@H]([C@H](O)[C@H](O)CO)O5)O4)O3)[C@H]2O)[C@H](O)[C@H]1O)[C@H](O)/C=C/CCCCCCCCCCCCC

Synonyms: IV3(Neu5Ac)2II3(Neu5Ac)3Gg4Cer; a ganglioside GP1c; ganglioside GP1c (d18:1(4E)); ganglioside GP1c(5-)

MetaCyc Ganglioside-GP1c; ChEBI 87792

Formed in:
- CMP-N-acetylneuraminate + Ganglioside-GQ1c <=> CMP + H+ + Ganglioside-GP1c (rxn43528)
Consumed in:
- H2O + Ganglioside-GP1c <=> Neu5Ac + Ganglioside-GQ1c (rxn52643)